CCK: pathway-derived functional interactions
Reactome functional interaction network. Organism: Homo sapiens.

CCK is acted on by [catalysis, shared input] CYSLTR1, CYSLTR2.
CCK is functionally linked, without direction, to [same complex, shared input] CCKAR, CCKBR, GNA11, GNA14, GNA15, GNAQ, GNB1, GNG2.